STAGA (SPT3-TAF(II)31-GCN5L acetylase)
Signalling relations curated in SPIKE. Organism: Homo sapiens.

- Complex with members: TAF9, SUPT3H, KAT2A, TADA2A, TADA3, TAF6L, TAF5L, TAF12, TAF10, TRRAP, SUPT7L, TADA1, SAP130, USP22
- Downstream: STAGA inhibits (-) H2B by deubiqitination, acting on H2BC11 [Zhang 2008, PMID 18206973]
- Downstream: STAGA activates (+) H3 by acetylation, acting on H3C7 [Martinez 2001, PMID 11564863]
- Interacts with: MYC (IP) [PMID 12660246]; DDB1 (IP) [PMID 11564863]; PYGO2 [PMID 20937768]